CTSZ (cathepsin Z)
Signalling relations curated in SPIKE. Organism: Homo sapiens.

- Member of: Cathepsin B-related (family)